Nudt13 (MGI:MGI:1914975)
Organism: Mus musculus
Type: Gene Ontology causal activity model

Other statements:
- Nudt13 (located in mitochondrion) [high throughput direct assay: PMID 18614015]